IL-2 signals by activating three principal signaling pathways, the SHC/RAS/MAP kinase pathway, JAK1/JAK3/STAT5 pathway, and PI 3-K/AKT/p70 S6 kinase pathway
IL-2 Family Cytokines: New Insights into the Complex Roles of IL-2 as a Broad Regulator of T helper Cell Differentiation. Wei Liao, et al. Curr Opin Immunol. ;23(5):598-604. PMC3405730, F2

Candidate Homo sapiens genes, from OCR of the figure and alias matching: JAK3, JAK1, GRB2, IL2RB, IL2RA, TF
